Initiation of transcription and translation elongation at the HIV-1 LTR
Homo sapiens pathway, WikiPathways WP3414
Classified as: human immunodeficiency virus infectious disease; infectious disease pathway; disease pathway

Following cellular activation or drug treatment, NFAT and NF-kB translocate to the nucleus and bind sites at the HIV-1 LTR. NFAT and NF-kB recruit p300/CBP to the LTR, resulting in acetylation of histone tails and transcriptional activation. In the case of NF-kB, proteosomal degradation of IkBa permits NF-kB translocation and displacement of the p50 homodimers. This is followed by Tat- dependent elongation in which Tat recruits the P-TEFb complex to TAR. Cdk9 phosphorylates the CTD of RNA Pol II, resulting in increased processivity. P-TEFb phosphorylates DSIF and NELF, resulting in removal of NELF from Pol II and converting DSIF into a positive elongation factor, thereby promoting productive elongation.

Data nodes in blue represent HIV proteins.

Proteins on this pathway have targeted assays available via the CPTAC Assay Portal.

Steps of the pathway (the order is not curated; it follows the arrows of the diagram):
1. IKBA (NFKBIA):RELA:NFKB1 complex -> IKBA (NFKBIA) {P} (promoted by Ubiquitin; dashed line)
2. IKBA (NFKBIA):RELA:NFKB1 complex + Prostratin -> RELA:NFKB1 complex
3. IKBA (NFKBIA) {P} -> Degradation
4. RELA:NFKB1 complex -> RELA:NFKB1 complex
5. (NFATC4 {P}, NFATC3 {P}, NFATC2 {P}, NFATC1 {P}) -> (NFATC4, NFATC3, NFATC2, NFATC1) (promoted by Calcineurin complex (PPP3R1, PPP3CA, PPP3CC, PPP3CB, PPP3R2))
6. (NFATC4, NFATC3, NFATC2, NFATC1) -> (NFATC4, NFATC3, NFATC2, NFATC1)
7. Tat -> CDK9:Tat:HEXIM1:CycT1 (CCNT1) complex
8. Tat -> CDK9:CycT1 (CCNT1):Tat complex
9. CDK9:Tat:HEXIM1:CycT1 (CCNT1) complex + HMBA -> CDK9:CycT1 (CCNT1):Tat complex
10. CDK9:CycT1 (CCNT1):Tat complex -> CDK9:CycT1 (CCNT1):Tat complex
11. NFKB1 -> HDAC:2xNFKB1 complex
12. RNA Pol II -> NELFB:NELFA:NELFCD:NELFE complex
13. (p300 (EP300), CBP (CREBBP)) -> (CBP (CREBBP), p300 (EP300)) (promoted by (NFATC4, NFATC3, NFATC2, NFATC1))
14. (CBP (CREBBP), p300 (EP300)) modifies Histones {Ac}

Also drawn, without a connecting line: DSIF (SUPT4H1:SUPT5H complex); HDAC (HDAC1, HDAC2, HDAC3, HDAC4, HDAC5, HDAC7, HDAC8, HDAC9); SP1

Gene products (33): NFATC4, NFATC3, NFATC2, SUPT4H1, CDK9, HDAC1, PPP3R1, NELFB, SP1, TAT, HEXIM1, PPP3CA, SUPT5H, PPP3CC, PPP3CB, EP300, CCNT1, PPP3R2, CREBBP, NELFA, NFKBIA, NFATC1, RELA, NFKB1, NELFCD, NELFE, HDAC2, HDAC3, HDAC4, HDAC5, HDAC7, HDAC8, HDAC9

Small molecules: HMBA, Prostratin

Diagram labels: Cytoplasm; Nucleus; HIV-1 LTR
References:
- Ruelas DS et al. (2013) An integrated overview of HIV-1 latency. Cell. PMID 24243012